Proposed swainsonine biosynthetic pathway based on predicted gene functions
Swainsonine Biosynthesis Genes in Diverse Symbiotic and Pathogenic Fungi. Daniel Cook, et al. G3 (Bethesda). 2017 Jun;7(6):1791-1797. PMC5473758, F4

Proposed swainsonine biosynthetic pathway based on predicted gene functions. Predicted functions of SwnK domains and other enzymes are listed in the caption of .
